# Notch pathway
Organism: Homo sapiens
Source: ICELLNET, family

Members (12):
1. CNTN1, DLK1, DLL1, DLL3, DLL4, JAG1, JAG2, MDK, NOTCH1, NOTCH2, NOTCH3, NOTCH4